Pathway figure: Roles that dopamine receptors play in macrophages
Paper: Immunomodulatory Effects of Dopamine in Inflammatory Diseases. Yifei Feng, et al. Front Immunol. 2021;12:663102. PMC8063048, Figure 2
Candidate Homo sapiens genes, from OCR of the figure and alias matching: IL2, IL4, STAT3

Caption: Roles that dopamine receptors play in macrophages. (A)The activation of D2-like DRs can regulate the phagocytic activity of macrophages through β-arrestin2 pathway, and reduce the secretion of IL-2, IL-4, and IFN-γ. (B) LPS increases TNF - α production via TLRs and mediates activation of STAT3, which can be inhibited by D5R signaling. (C) Dopamine reduces the production of anti-inflammatory factor IL-10 through D5R. (D) D1R/cAMP/C/EBPϵ signaling increases IL-10 production, thus inhibiting LPS-mediated production of TNF-α.
